Riboflavin biosynthesis in Rhodopirellula baltica (strain DSM 10527 / NCIMB 13988 / SH1)

Class: Cofactor biosynthesis

Sub-pathway: riboflavin from 2-hydroxy-3-oxobutyl phosphate and 5-amino-6-(D-ribitylamino)uracil
Step 1 of 2: 6,7-dimethyl-8-ribityllumazine synthase, gene ribH (RB4995), UniProt Q7UGV1, EC 2.5.1.78
  (2S)-2-hydroxy-3-oxobutyl phosphate + 5-amino-6-(D-ribitylamino)uracil = 6,7-dimethyl-8-(1-D-ribityl)lumazine + phosphate + 2 H2O + H(+) [RHEA:26152]
  Function: Catalyzes the formation of 6,7-dimethyl-8-ribityllumazine by condensation of 5-amino-6-(D-ribitylamino)uracil with 3,4-dihydroxy-2-butanone 4-phosphate. This is the penultimate step in the biosynthesis of riboflavin.
  Evidence for the pathway: by sequence model
